MNXR195856: R05540

Reaction: 2 2-Formyl-1-indanone + 2 H(+) + O2 = 2 CO2 + 2 indan-1-one
Mass and charge balanced.
Compounds:
- 2-Formyl-1-indanone (MNXM1370735; seedM:cpd04854), C10H7O2, charge -1, SMILES O=CC1=C([O-])C2=CC=CC=C2C1
- H(+) (MNXM1; mnx:PROTON), H, charge 1, SMILES [H+]
- O2 (MNXM735438; chebi:15379), O2, charge 0, SMILES O=O
- CO2 (MNXM13; chebi:16526), CO2, charge 0, SMILES O=C=O
- indan-1-one (MNXM1480; chebi:17404), C9H8O, charge 0, SMILES O=C1CCC2=CC=CC=C12

The same reaction in each source database:
- ModelSEED rxn03829 (R05540): 2 CO2 + 2 Indanone = O2 + 2 2-Formyl-1-indanone
